# MSN
Organism: Homo sapiens

Complexes listed under this subunit:
1. CD44, MSN [PDB; PDB:6txs]
2. NHERF1, MSN [PDB; PDB:1sgh]
3. MSN/PDZD8: MSN, PDZD8 [SIGNOR]
4. MSN x4 [PDB; PDB:8cir, PDB:8cit, PDB:1ef1]